MNXR185315: reaction in the MetaNetX namespace

Reaction: Lipoyl-ACP (MNXM732087) + [glycine cleavage system lipoyl-carrier protein]-L-lysine (MNXM97327) = ACP (MNXM740696) + a [glycine-cleavage complex H protein] N6-[(R)-lipoyl]-L-lysine (MNXM7712)
Not balanced or not checked.

The same reaction in each source database:
- ModelSEED rxn43698: Lipoyl-ACP + Gcv-H = H+ + ACP + PROTEIN-LIPOYLLYSINE
